Pirarubicin hydrochloride
KEGG drug D08386
Also called: Pinorubin (TN); Therarubicin (TN)

Properties
  Formula: C32H37NO12. HCl
  Exact mass: 663.2083
  Mol weight: 664.09

Efficacy
  Antibiotic, Antineoplastic, Topoisomerase II inhibitor

Targets
  TOP2

Class
  Antineoplastic
  DG01682  Anthracycline antineoplastic
  DG01529  Topoisomerase inhibitor
  DG01527  Topoisomerase II inhibitor

Classification
  Anatomical Therapeutic Chemical (ATC) classification > L ANTINEOPLASTIC AND IMMUNOMODULATING AGENTS > L01 ANTINEOPLASTIC AGENTS > L01D CYTOTOXIC ANTIBIOTICS AND RELATED SUBSTANCES > L01DB Anthracyclines and related substances > L01DB08 Pirarubicin
  Therapeutic category of drugs in Japan > 4  Agents affecting cellular function > 42  Antineoplastics > 423  Antibiotics > 4235  Anthracycline antibiotics
  Drug groups > Antineoplastic > DG01682  Anthracycline antineoplastic > DG00702  Pirarubicin
  Drug groups > Antineoplastic > DG01529  Topoisomerase inhibitor > DG01527  Topoisomerase II inhibitor > DG00702  Pirarubicin
  Target-based classification of drugs > Enzymes > Isomerases (EC5) > DNA topoisomerase > TOP2

Comment
  Therapeutic category: 4235
  ATC code: L01DB08
  Chemical structure group: DG00702
  Product (DG00702): D08386<JP>

Cross-references
  CAS: 95343-20-7
  PubChem: 96025072
  ChEBI: 201462
  LigandBox: D08386
  J-GLOBAL: J524.929E
